Reaction: H(+) + oxaloacetate + methanol = oxaloacetate 4-methyl ester + H2O
Mass and charge balanced.
Compounds:
- H(+) (MNXM1; mnx:PROTON), H, charge 1, SMILES [H+]
- oxaloacetate (MNXM46; chebi:16452), C4H2O5, charge -2, SMILES O=C([O-])CC(=O)C(=O)[O-]
- methanol (MNXM729799; chebi:17790), CH4O, charge 0, SMILES [H]OC([H])([H])[H]
- oxaloacetate 4-methyl ester (MNXM4758; chebi:57927), C5H5O5, charge -1, SMILES COC(=O)CC(=O)C(=O)[O-]
- H2O (WATER; mnx:WATER), H2O, charge 0, SMILES [H]O[H]

The same reaction in each source database:
- KEGG: Oxaloacetate 4-methyl ester + H2O <=> Oxaloacetate + Methanol
- MetaCyc: H2O + oxaloacetate 4-methyl ester => H+ + methanol + oxaloacetate
- Rhea: oxaloacetate 4-methyl ester + H2O = methanol + oxaloacetate + H(+)
- ModelSEED: H2O + Oxaloacetate 4-methyl ester = Oxaloacetate + H+ + Methanol

Names: oxaloacetate-4-methyl-ester oxaloacetohydrolase; Oxaloacetate-4-methyl-ester oxaloacetohydrolase; 4-methyloxaloacetate esterase; R01144
EC numbers: 3.1.1.44 (4-methyloxaloacetate esterase)
Source identifiers: KEGG R01144, MetaCyc 4-METHYLOXALOACETATE-ESTERASE-RXN, Rhea 10564, ModelSEED rxn00845
MetaNetX MNXR106839
